Left side:
- (2S)-5,5-dimethylpiperidine-2-carboxylate [(2S)-5,5-dimethylpiperidinium-2-carboxylate]: CHEBI:194026; formula C8H15NO2, charge 0; SMILES CC1(C)CC[C@@H](C(=O)[O-])[NH2+]C1
- 10-hydroxy-pre-flavunoidine: CHEBI:195495; formula C22H42N2O2, charge 2; SMILES CC1CCC2C3(C)OC4(C)CC(O)C12CC4C3[NH2+]CCCCC[NH+](C)C
- ATP [ATP(4−)]: CHEBI:30616; formula C10H12N5O13P3, charge -4; SMILES Nc1ncnc2c1ncn2[C@@H]1O[C@H](COP(=O)([O-])OP(=O)([O-])OP(=O)([O-])[O-])[C@@H](O)[C@H]1O
Right side:
- flavunoidine [flavunoidine(2+)]: CHEBI:194091; formula C30H55N3O3, charge 2; SMILES CC1CCC2C3(C)OC4(C)CC(OC(=O)[C@@H]5CCC(C)(C)CN5)C12CC4C3[NH2+]CCCCC[NH+](C)C
- AMP [adenosine 5'-monophosphate(2−)]: CHEBI:456215; formula C10H12N5O7P, charge -2; SMILES Nc1ncnc2c1ncn2[C@@H]1O[C@H](COP(=O)([O-])[O-])[C@@H](O)[C@H]1O
- diphosphate [diphosphate(3−)]: CHEBI:33019; formula HO7P2, charge -3; SMILES O=P([O-])([O-])OP(=O)([O-])O
- H(+) [hydron]: CHEBI:15378; formula H, charge 1; SMILES [H+]
Reaction SMILES (left to right): CC1(C)CC[C@@H](C(=O)[O-])[NH2+]C1.CC1CCC2C3(C)OC4(C)CC(O)C12CC4C3[NH2+]CCCCC[NH+](C)C.NC1=NC=NC2=C1N=CN2[C@@H]1O[C@H](COP(=O)([O-])OP(=O)([O-])OP(=O)([O-])[O-])[C@@H](O)[C@H]1O>>[H][C@@]1(C(=O)OC2CC3(C)OC4(C)C([NH2+]CCCCC[NH+](C)C)C3CC23C(C)CCC43)CCC(C)(C)CN1.NC1=NC=NC2=C1N=CN2[C@@H]1O[C@H](COP(=O)([O-])[O-])[C@@H](O)[C@H]1O.O=P([O-])([O-])OP(=O)([O-])O.[H+]
Status: approved, chemically balanced.

Enzymes curated in Swiss-Prot (1 proteins, 1 organisms):
- Aspergillus flavus (strain ATCC 200026 / FGSC A1120 / IAM 13836 / NRRL 3357 / JCM 12722 / SRRC 167): flvI, Nonribosomal peptide synthetase flvI (B8NHE4; physiological direction left-to-right; experimental; PMID:31885262)

Literature: PMID:31885262

These participants make up RHEA:77007: (2S)-5,5-dimethylpiperidine-2-carboxylate + 10-hydroxy-pre-flavunoidine + ATP = flavunoidine + AMP + diphosphate + H(+)
